# WDR24
Organism: Homo sapiens
Identifier: Q96S15
Protein name: GATOR2 complex protein WDR24

Regulation collected from pathway and interaction resources:
- Binding partners, no direction known: APPBP2 [HPRD, IntAct, SPIKE; PMID 16189514, 25416956]; MIOS [HINT, IntAct; PMID 25263562, 26449471, 26586190, 26972053, 28199315, 35831510]; SESN2 [HINT, IntAct; PMID 25263562, 26449471, 26586190, 26972053, 28199315]; SESN3 [HINT, IntAct; PMID 25263562, 26449471]; WDR59 [HINT, IntAct; PMID 25263562, 28199315, 35831510]

Intercellular roles and location: intracellular